Organism: Homo sapiens

Ligands in cell-cell communication lists:
1. Anandamide: listed by MetaLinksDB; metabolite inhibition
2. Arachidonic acid: listed by MetaLinksDB; metabolite inhibition
3. CE(18:1(11Z)): listed by MetaLinksDB; metabolite inhibition
4. Carvedilol: listed by MetaLinksDB; metabolite inhibition; score 700

Receptor: KCNK3
Protein name: Potassium channel subfamily K member 3